# Acyl-CoA desaturase (gene SCD, UniProt Q9TT94, BMDBP00670)

Organism: Bos taurus
Type: enzyme
EC: 1.14.19.1
General function: Energy production and conversion
Specific function: Stearyl-CoA desaturase that utilizes O(2) and electrons from reduced cytochrome b5 to introduce the first double bond into saturated fatty acyl-CoA substrates. Catalyzes the insertion of a cis double bond at the delta-9 position into fatty acyl-CoA substrates including palmitoyl-CoA and stearoyl-CoA (By similarity). Gives rise to a mixture of 16:1 and 18:1 unsaturated fatty acids. Plays an important role in lipid biosynthesis. Plays an important role in regulating the expression of genes that are involved in lipogenesis and in regulating mitochondrial fatty acid oxidation (By similarity). Plays an important role in body energy homeostasis (By similarity). Contributes to the biosynthesis of membrane phospholipids, cholesterol esters and triglycerides (By similarity).

## Associated metabolites
Iron; Stearoyl-CoA; Oleoyl-CoA